terpentecin (cpd22562) in ModelSEED biochemistry

formula C20H28O6, charge 0, mass 364.0; SMILES CC1=CCCC2[C@]1(C)C(=O)C(O)[C@@H](C)[C@@]2(C)C[C@@H](O)[C@]1(C(=O)C=O)CO1; InChIKey ISTOHHFNKVUOKP-HYPWIQCWSA-N

MetaCyc CPD-10115

Formed in:
- H2O [inside] + ATP [inside] + terpentecin [inside] => ADP [inside] + Phosphate [inside] + H+ [inside] + terpentecin [outside] (rxn18700, EC 3.6.3.44)
- 3 O2 + Terpentetriene => 4 H+ + terpentecin (rxn25584)